TNPO3 (transportin 3)
Signalling relations curated in SPIKE. Organism: Homo sapiens.

- Interacts with: BRF2 (Y2H) [PMID 17145710, 17353931]; PHLDA3 (Y2H) [PMID 17145710, 17353931]; NEK6 (Y2H) [PMID 17145710]; SMURF2 (Y2H) [PMID 15231748]; RAB5IF (Y2H) [PMID 17145710, 17353931]; UBE2S (Y2H) [PMID 19549727]; PTP4A3 (Y2H) [PMID 17145710, 17353931]